Allergens
Mus musculus, Comparative Toxicogenomics Database, MeSH D000485

Allergens results in decreased expression of mRNA:
- Adipoq (PMID 24012884)

Allergens results in decreased expression of protein:
- Adipoq (PMID 24012884)

Allergens results in increased expression of protein:
- Il33 (PMID 25015831)

Interactions in context:
- CRLF2 gene mutant form results in decreased susceptibility to Allergens (PMID 25015831)
- IL1RL1 gene mutant form results in decreased susceptibility to Allergens (PMID 25015831)

Effects on cell and tissue processes:
- Allergens affects inflammatory response, in Adipose Tissue (PMID 24012884)
- Allergens results in increased positive regulation of adaptive immune response, in Lung (PMID 25015831)
- Allergens results in increased positive regulation of innate immune response, in Lung (PMID 25015831)
- Allergens results in increased positive regulation of T-helper 2 cell cytokine production, in Lung (PMID 25015831)
- Allergens results in increased positive regulation of type 2 immune response, in Lung (PMID 25015831)
- Allergens results in increased response to bisphenol A, in Hippocampus (PMID 33474794)
- [Allergens results in increased response to bisphenol A] which results in increased expression of AIF1 mRNA, in Hippocampus (PMID 33474794)
- [Allergens results in increased response to bisphenol A] which results in increased expression of GRIN1 mRNA, in Hippocampus (PMID 33474794)
- [Allergens results in increased response to bisphenol A] which results in increased expression of GRIN2A mRNA, in Hippocampus (PMID 33474794)
- [Allergens results in increased response to bisphenol A] which results in increased expression of HMOX1 mRNA, in Hippocampus (PMID 33474794)
- [Allergens results in increased response to bisphenol A] which results in increased expression of PTGS2 mRNA, in Hippocampus (PMID 33474794)
- [Allergens results in increased response to bisphenol A] which results in increased expression of TNF mRNA, in Hippocampus (PMID 33474794)
